# ZMYND8
Organism: Homo sapiens

Complexes listed under this subunit:
- ZMYND8 x6 [PDB; PDB:5mq4]
- DBN1 x2, ZMYND8 x2 [PDB; PDB:5y1z]